(3S)-3-Isopropenyl-6-oxoheptanoate (cpd08273) in ModelSEED biochemistry

formula C10H15O3, charge -1, mass 183.0; SMILES C=C(C)[C@@H](CCC(C)=O)CC(=O)[O-]; InChIKey NJOIWWRMLFSDTM-VIFPVBQESA-M

Synonyms: (3S)-3-Isopropenyl-6-oxoheptanoic acid; (3S)-4-methyl-3-(3-oxobutyl)pent-4-enoate; (3S)-6-oxo-3-(prop-1-en-2-yl)heptanoate

KEGG C11419; MetaCyc CPD-10063; ChEBI 211

Formed in:
- (3S)-6-Hydroxy-3-isopropenyl-heptanoate => 2 H+ + (3S)-3-Isopropenyl-6-oxoheptanoate (rxn04261)
- (4S)-7-Hydroxy-4-isopropenyl-7-methyl-2-oxo-oxepanone => H+ + (3S)-3-Isopropenyl-6-oxoheptanoate (rxn16228, EC 1.14.13.105)
- NAD + (3S,6R)-6-hydroxy-3-isopropenyl-heptanoate <=> NADH + H+ + (3S)-3-Isopropenyl-6-oxoheptanoate (rxn25561)
- H2O + NADP + 8-Oxogeranial => NADPH + (3S)-3-Isopropenyl-6-oxoheptanoate (rxn36402, EC 1.2.1.5)
- H2O + NAD + 8-Oxogeranial => NADH + (3S)-3-Isopropenyl-6-oxoheptanoate (rxn36403, EC 1.2.1.5)
- NADPH + O2 + (1R,4S)-1-Hydroxy-2-oxolimonene => H2O + NADP + (3S)-3-Isopropenyl-6-oxoheptanoate (rxn43615)
- (4S,7S)-7-hydroxy-4-isopropenyl-7-methyloxepan-2-one => H+ + (3S)-3-Isopropenyl-6-oxoheptanoate (rxn53780)
Consumed in:
- (3S)-3-Isopropenyl-6-oxoheptanoate => (3S)-3-Isopropenyl-6-oxoheptanoyl-CoA (rxn04263, EC 6.2.1.-)
- ATP + CoA + (3S)-3-Isopropenyl-6-oxoheptanoate <=> ADP + Phosphate + (3S)-3-Isopropenyl-6-oxoheptanoyl-CoA (rxn25562)